1-octadecanoyl-2-(5Z,8Z,11Z,14Z-eicosatetraenoyl)-sn-glycero-3-phospho-(1D-myo-inositol) (cpd37422) in ModelSEED biochemistry

formula C47H82O13P, charge -1; SMILES CCCCC/C=C\C/C=C\C/C=C\C/C=C\CCCC(=O)O[C@H](COC(=O)CCCCCCCCCCCCCCCCC)COP(=O)([O-])O[C@@H]1[C@H](O)[C@H](O)[C@@H](O)[C@H](O)[C@H]1O; InChIKey KRTOMQDUKGRFDJ-ZAHDIIMDSA-M

Synonyms: (2R)-2-{[(5Z,8Z,11Z,14Z)-icosa-5,8,11,14-tetraenoyl]oxy}-3-(octadecanoyloxy)propyl (1S,2R,3R,4S,5S,6R)-2,3,4,5,6-pentahydroxycyclohexyl phosphate; 1-octadecanoyl-2-(5Z,8Z,11Z,14Z-eicosatetraenoyl)-sn-glycero-3-phospho-D-myo-inositol(1-); 1-octadecanoyl-2-(5Z,8Z,11Z,14Z-icosatetraenoyl)-sn-glycero-3-phospho-1D-myo-inositol(1-); 1-stearoyl-2-(5Z,8Z,11Z,14Z-eicosatetraenoyl)-sn-glycero-3-phospho-D-myo-inositol; 1-stearoyl-2-arachidonoyl-GPI; 1-stearoyl-2-arachidonoyl-GPI (18:0/20:4); GPI(18:0/20:4); PI(18:0/20:4(5Z,8Z,11Z,14Z))

ChEBI 133606

Formed in:
- Arachidonyl-CoA + 1-18:0-2-lysophosphatidylinositol <=> CoA + 1-octadecanoyl-2-(5Z,8Z,11Z,14Z-eicosatetraenoyl)-sn-glycero-3-phospho-(1D-myo-inositol) (rxn50550)
Consumed in:
- ATP + 1-octadecanoyl-2-(5Z,8Z,11Z,14Z-eicosatetraenoyl)-sn-glycero-3-phospho-(1D-myo-inositol) <=> ADP + H+ + 1-octadecanoyl-2-(5Z,8Z,11Z,14Z)-eicosatetraenoyl-sn-glycero-3-phospho-1D-myo-inositol 5-phosphate (rxn51160)
- H2O + 1-octadecanoyl-2-(5Z,8Z,11Z,14Z-eicosatetraenoyl)-sn-glycero-3-phospho-(1D-myo-inositol) => H+ + Arachidonate + 1-18:0-2-lysophosphatidylinositol (rxn51346)
- O2 + 1-octadecanoyl-2-(5Z,8Z,11Z,14Z-eicosatetraenoyl)-sn-glycero-3-phospho-(1D-myo-inositol) => 1-octadecanoyl-2-(15-hydroperoxy-5Z,8Z,11Z,13E-eicosatetraenoyl)-sn-glycero-3-phospho-(1D-myo-inositol) (rxn55428)